MNXR188708: Phytosphingosine synthesis

Reaction: Phytosphingosine + NADP(+) + H2O = sphinganine + O2 + NADPH
Not balanced or not checked.
Compounds:
- Phytosphingosine (MNXM1104920; biggM:psphings)
- NADP(+) (MNXM5; chebi:58349), C21H25N7O17P3, charge -3, SMILES NC(=O)C1=CC=C[N+]([C@@H]2O[C@H](COP(=O)([O-])OP(=O)([O-])OC[C@H]3O[C@@H](N4C=NC5=C4N=CN=C5N)[C@H](OP(=O)([O-])[O-])[C@@H]3O)[C@@H](O)[C@H]2O)=C1
- H2O (WATER; mnx:WATER), H2O, charge 0, SMILES [H]O[H]
- sphinganine (MNXM733692; chebi:57817), C18H40NO2, charge 1, SMILES CCCCCCCCCCCCCCC[C@@H](O)[C@@H]([NH3+])CO
- O2 (MNXM735438; chebi:15379), O2, charge 0, SMILES O=O
- NADPH (MNXM738702; chebi:57783), C21H26N7O17P3, charge -4, SMILES NC(=O)C1=CN([C@@H]2O[C@H](COP(=O)([O-])OP(=O)([O-])OC[C@H]3O[C@@H](N4C=NC5=C4N=CN=C5N)[C@H](OP(=O)([O-])[O-])[C@@H]3O)[C@@H](O)[C@H]2O)C=CC1
EC numbers: 1.14.13.169 (Transferred entry: 1.14.18.5)

The same reaction in each source database:
- BiGG PSPHS (Phytosphingosine synthesis): H2O H2O + Nicotinamide adenine dinucleotide phosphate + Phytosphingosine C18H40NO3 = H+ + Nicotinamide adenine dinucleotide phosphate - reduced + O2 O2 + Sphinganine C18H40NO2
